Organism: Coxiella burnetii (strain RSA 331 / Henzerling II)

Sub-pathway: lipid IV(A) from (3R)-3-hydroxytetradecanoyl-[acyl-carrier-protein] and UDP-N-acetyl-alpha-D-glucosamine
Step 2 of 6: UDP-3-O-acyl-N-acetylglucosamine deacetylase, gene lpxC (COXBURSA331_A0231), UniProt A9NA51, EC 3.5.1.108
  a UDP-3-O-[(3R)-3-hydroxyacyl]-N-acetyl-alpha-D-glucosamine + H2O = a UDP-3-O-[(3R)-3-hydroxyacyl]-alpha-D-glucosamine + acetate [RHEA:67816]
  Cofactors: Zn(2+)
  Evidence for the pathway: by sequence model
Step 4 of 6: UDP-2,3-diacylglucosamine hydrolase, gene lpxH (COXBURSA331_A1668), UniProt A9N926, EC 3.6.1.54
  UDP-2-N,3-O-bis[(3R)-3-hydroxytetradecanoyl]-alpha-D-glucosamine + H2O = 2-N,3-O-bis[(3R)-3-hydroxytetradecanoyl]-alpha-D-glucosaminyl 1-phosphate + UMP + 2 H(+) [RHEA:25213]
  Cofactors: Mn(2+)
  Location: Cell inner membrane; Peripheral membrane protein; Cytoplasmic side
  Evidence for the pathway: by sequence model
Step 6 of 6: Tetraacyldisaccharide 4'-kinase, gene lpxK (COXBURSA331_A1092), UniProt A9ND59, EC 2.7.1.130
  a lipid A disaccharide + ATP = a lipid IVA + ADP + H(+) [RHEA:67840]
  Evidence for the pathway: by sequence model

Pathway: lipid IV(A) biosynthesis (glycolipid biosynthesis) in Coxiella burnetii (strain RSA 331 / Henzerling II).
